CGGBP1: pathway-derived functional interactions
Reactome functional interaction network. Organism: Homo sapiens.

CGGBP1 is acted on by [expression control] FOS, SP1.